Caption: Synthesis pathway of molnupiravir from cytidine.
Paper: Review on molnupiravir as a promising oral drug for the treatment of COVID-19. Elham Zarenezhad, et al. Med Chem Res. 2022;31(2):232-243. PMC8721938, S2
Pathway figure: Review on molnupiravir as a promising oral drug for the treatment of COVID-19
